# Scnn1g (sodium channel epithelial 1 subunit gamma)

Organism: Rattus norvegicus
Source: PhosphoSitePlus regulatory sites

Modified sites with a known effect (7):
- K6 ubiquitylation: __MAPGEkIKAKIKK | function: receptor recycling, inhibited; protein degradation; intracellular localization | PMID 9351815
- K8 ubiquitylation: MAPGEKIkAKIKKNL | function: receptor recycling, inhibited; protein degradation; intracellular localization | PMID 9351815
- K10 ubiquitylation: PGEKIKAkIKKNLPV | function: receptor recycling, inhibited; protein degradation; intracellular localization | PMID 9351815
- K12 ubiquitylation: EKIKAKIkKNLPVRG | function: receptor recycling, inhibited; protein degradation; intracellular localization | PMID 9351815
- K13 ubiquitylation: KIKAKIKkNLPVRGP | function: receptor recycling, inhibited; protein degradation; intracellular localization | PMID 9351815
- T599 phosphorylation: QDNPALDtDDDLPTF | function: activity, induced; intracellular localization | note: membrane expression of ENAC beta and gamma, and may translocate CK2 to the cell membrane.; channel activation | PMID 18308722
- T623 phosphorylation: PGSTVPGtPPPRYNT | function: molecular association, regulation; activity, inhibited | protein binding: NEDD4L (disrupted) | PMID 11805112; 16476738

Protein type: Channel, sodium; Membrane protein, integral; Membrane protein, multi-pass; Transporter, ion channel
UniProt: P37091
